Type: complex
Organism: Homo sapiens

Targets:
1. [this complex] down-regulates CRHR1 (indirect). PMID 33536967
2. [this complex] down-regulates CRHR2 (indirect). PMID 33536967
3. [this complex] down-regulates Excitatory_synaptic_transmission (phenotype) (indirect). PMID 18790874
4. [this complex] up-regulates the quantity of chloride (small molecule) by relocalization. PMID 18790874

Regulator: GABA-A (a3-b1-g2) receptor
Identifier: SIGNOR-C332
Members: GABRB1, GABRG2, GABRA3